FBN1: innate immunity interactions
Curated in InnateDB. Organism: Homo sapiens.

- FBN1 interacts with RHOB (physical association). two hybrid, PMID 19637314
- ZFP41 interacts with FBN1 (physical association). anti tag coimmunoprecipitation, epithelial cell, embryonic kidney cell line, PMID 26186194